Regulated entity: PSME3
Type: protein
Organism: Homo sapiens
Identifier: P61289
Protein name: Proteasome activator complex subunit 3

Curated causal relations that act on it:
CHEK2 (Serine/threonine-protein kinase Chk2) up-regulates the activity of PSME3 by phosphorylation at Ser247 (EKIKRPRsSNAETLY).
  Evidence (PMID 25361978; Homo sapiens, U2-OS cell): REGγ interacts with DBC1 and is phosphorylated by Chk2.